Bub1 (MGI:MGI:1100510)
Organism: Mus musculus
Type: Gene Ontology causal activity model

Annotated activities:
- Bub1 acts causally upstream of or within mitotic spindle checkpoint signaling (occurs in fibroblast) [PMID 17938250]
- Bub1 acts causally upstream of or within chromosome segregation (occurs in fibroblast) [PMID 17938250]
- Bub1 acts causally upstream of or within positive regulation of intrinsic apoptotic signaling pathway [PMID 17938250]
Other statements:
- Bub1 (located in chromosome, centromeric region) [PMID 12355205]
- Bub1 (located in condensed chromosome, centromeric region (part of oocyte)) [PMID 18084284]
- Bub1 (located in condensed chromosome, centromeric region (part of spermatocyte)) [PMID 19965387]
- Bub1 (located in kinetochore (part of fibroblast)) [PMID 17938250]
- Bub1 (located in kinetochore) [GO_REF:0000008]